Organism: Arabidopsis thaliana
Source: PlantGSEA

Genes (180):
UNE5, ERF2, SFGH, CSLG2, RHM1, RR5, TCH3, AT4G26060, CSY3, PLC1, RAP2.6, AT4G15790, CKA3, CYSC1, GLX1, LOX1, G6PD5, AT2G43530, IAA28, AT4G12280, AT4G24430, AT5G19890, RGP2, AT2G38380, GGH1,
OSM34, GAD, AVA-P1, SDH3-2, ACP2, AT4G36430, AHP1, SPL10, ALAAT2, AT4G02620, GSTF6, AT1G02810, AIG2, AT4G16260, BGL2, CAD5, LTI30, PAA2, AT2G32520, AT4G33720, PR1, DHS1, ACO3, AT1G72910, VAMP721,
CRT1a, AT1G11670, LURP1, AT4G30010, SNAP33, CYP81F4, RNS2, AT2G27730, AT4G32470, CAM4, J3, ERF1-2, iPGAM1, NSP4, EDA9, AT5G22310, AT4G18930, AT2G38870, RAP2.12, AT2G21250, AT1G10590, AT4G24920, AT5G08300, AT3G21770, GLTP1,
OTC, AT2G20820, ATOZI1, HSP81-3, TRX2, FER1, AT3G48230, BTI1, GPX2, YLS5, SAG13, AT5G15500, TSA1, AT2G04410, SIP3, XYL1, AT1G09330, LUP2, AT2G31390, SPDS2, MDH, RD19, BIP1, CDC2, MAPR2,
SPL2, ORC2, ANNAT1, GRF1, AT4G01610, RBOHD, IPP2, PLDGAMMA2, AT2G18150, VAMP723, AT2G38800, AT2G44060, SPP, AT1G29310, F3H, TSB1, HCHIB, CYCB2;2, AT1G13000, AT4G24350, PR4, LOS2, MAB1, APS4, HYD1,
IAR3, PCK1, APM1, mtLPD1, AT2G36580, AAT, GSTF10, ABI1, NF-YA3, OPR3, NDPK3, PDF2.1, ARA7, TI1, AT2G20420, AT1G30760, FLS1, AT2G41410, IAA9, AUD1, AT4G20150, TRX3, AT3G32980, ROC3, PDIL1-1,
CYS1, MYBR1, AT1G14950, THFS, AAP4, TT4, AT1G79020, DWF5, UXS4, AT2G31670, PMP22, AT2G38390, MT2A, PRXCB, AT2G04900, MSRB5, AT4G00600, CNX1, LHCB4.3, SDH1-1, FHL, G6PD6, AT1G19140, ATCS, DIR6,
CCoAOMT1, TOC34, ACL, AT4G19200, AT4G15390

Gene set: RONEMUS_AGO1-9_21D_1.5X_UP
Up-regulated by ago1-9 21d 1.5X (ANOVA 0.01) (Table S4 PubmedID:16798886)
Collection: Literature
